Glycerol
Fundulus heteroclitus, Comparative Toxicogenomics Database, MeSH D005990

Interactions in context:
- AQP3A protein results in increased transport of Glycerol (PMID 22323512)
